FasV, Halogenase (MITE MITE0000301; uniprot UPI00021E37CA, genpept AEM44263.1)

Cofactors: FAD
catalyzes five successive chlorinations in the biosynthesis of the naphthacene-containing aromatic polyketide naphthacemycin

Reaction 1: halogenation. FasV catalyzes five successive chlorinations in the biosynthesis of naphthacemycin B13.
  COc1cc(O)cc(C)c1-c1cc(O)cc2cc3c(c(O)c12)C(=O)c1c(O)cc(O)cc1C3(C)C => COc1c(Cl)c(O)c(Cl)c(C)c1-c1cc(O)c(Cl)c2cc3c(c(O)c12)C(=O)c1c(O)c(Cl)c(O)c(Cl)c1C3(C)C (FasV, a flavin-dependent halogenase (FDH) that catalyzes five successive chlorinations in the biosynthesis of the naphthacene-containing aromatic polyketide naphthacemycin. This multiple halogenation reaction was elucidated to occur in an orderly fashion, as evidenced by enzyme kinetics, time-course assays, and computational simulations.)
  reaction SMARTS: [#6:1]1(-[#8:21]):[#6:2]:[#6:3](-[#8:22]):[#6:4]2-[#6:7](=[#8:23])-[#6:8]3:[#6:11](-[#8:24]):[#6:12]4:[#6:15](-[#6:26]5:[#6:27](-[#8:33]-[#6:34]):[#6:28]:[#6:29](-[#8:35]):[#6:30]:[#6:31]:5-[#6:32]):[#6:16]:[#6:17](-[#8:25]):[#6:18]:[#6:13]:4:[#6:14]:[#6:9]:3-[#6:10](-[#6:20])(-[#6:19])-[#6:5]:2:[#6:6]:1>>[#6:1]1(-[#8:21]):[#6:2](-[Cl]):[#6:3](-[#8:22]):[#6:4]2-[#6:7](=[#8:23])-[#6:8]3:[#6:11](-[#8:24]):[#6:12]4:[#6:15](-[#6:26]5:[#6:27](-[#8:33]-[#6:34]):[#6:28](-[Cl]):[#6:29](-[#8:35]):[#6:30](-[Cl]):[#6:31]:5-[#6:32]):[#6:16]:[#6:17](-[#8:25]):[#6:18](-[Cl]):[#6:13]:4:[#6:14]:[#6:9]:3-[#6:10](-[#6:20])(-[#6:19])-[#6:5]:2:[#6:6]:1-[Cl]
  evidence: In vitro assay, Site-directed mutagenesis; doi:10.1002/anie.202418843

References: doi:10.1002/anie.202418843, doi:10.1073/pnas.1103921108